OpaB, Cytochrome P450 (MITE MITE0000349; uniprot A0A0C1E1L9, genpept KIA75457.1)

Organism: Aspergillus ustus
catalyzes the oxidative ring expansion to oxepins

Reaction 1: hydroxylation, oxidation, ring expansion. OpaB catalyzes the oxepin ring formation to convert protuboxepin K into protuboxepin A
  CC[C@@H](C)[C@@H]1NC(=O)[C@@H](Cc2ccccc2)n2c1nc1ccccc1c2=O => CCC(C)[C@@H]1NC(=O)[C@@H](Cc2ccccc2)n2c1nc1c(c2=O)C=CC=CO1 (OpaB catalyzes the oxepin ring formation to convert protuboxepin K into protuboxepin A) [intermediate]
  reaction SMARTS: [#6:1]-[#6:2]-[#6@:3](-[#6@@:5]1-[#7:20]-[#6:18](=[#8:19])-[#6@@:17](\[#6:21]-[#6:22]2:[#6:27]:[#6:26]:[#6:25]:[#6:24]:[#6:23]:2)-[#7:16]2:[#6:6]/1:[#7:7]:[#6:8]1:[#6:13](:[#6:14]:2=[#8:15]):[#6:12]:[#6:11]:[#6:10]:[#6:9]:1)/[#6:4]>>[#6:1]-[#6:2]-[#6:3](\[#6@@:5]1-[#7:20]-[#6:18](=[#8:19])-[#6@@:17](/[#6:21]-[#6:22]2:[#6:27]:[#6:26]:[#6:25]:[#6:24]:[#6:23]:2)-[#7:16]2:[#6:6]-1:[#7:7]:[#6:8]1-[#8]-[#6:9]=[#6:10]-[#6:11]=[#6:12]-[#6:13]:1:[#6:14]:2=[#8:15])-[#6:4]
  evidence: Heterologous expression; doi:10.1038/s41467-020-18713-0

References: doi:10.1038/s41467-020-18713-0